23,24-Dihydrocucurbitacin (cpd02248) in ModelSEED biochemistry

formula C31H45O8R, charge 0, mass 546.0; SMILES *[C@@]12C(=O)C[C@]3(C)C(C(C)(O)C(=O)CCC(C)(C)OC(C)=O)[C@H](O)C[C@@]3(C)C1CC=C1[C@H]2CC(=O)C(O)C1(C)C

Synonyms: a 23,24-dihydrocucurbitacin

KEGG C03578; MetaCyc 23-24-Dihydrocucurbitacins

Consumed in:
- NAD + 23,24-Dihydrocucurbitacin <=> NADH + H+ + Cucurbitacin (rxn02670, EC 1.3.1.5)
- NADP + 23,24-Dihydrocucurbitacin <=> NADPH + H+ + Cucurbitacin (rxn02671, EC 1.3.1.5)